Reaction: H2O + Geranyl diphosphate <-> Diphosphate + Sabinene hydrate (SABIO-RK)
Pathways: Biosynthesis of secondary metabolites; Metabolic pathways; Monoterpenoid biosynthesis
KEGG Reaction: R02006